E3 ubiquitin ligase: Rnf220 (ring finger protein 220)
Species: Mus musculus
Database: UbiBrowser, known E3 ligase substrates
Description: E3 family: RING

Substrates (4):
- Tardbp (TAR DNA binding protein): Haploinsufficiency of the TDP43 ubiquitin E3 ligase RNF220 leads to ALS-like motor neuron defects in the mouse; PMID 33386850
- Rnf220 (ring finger protein 220): PMID 22199232
- Stat1 (signal transducer and activator of transcription 1): RNF220 mediates K63-linked polyubiquitination of STAT1 and promotes host defense; PMID 32814877
- Sin3b (transcriptional regulator, SIN3B (yeast)): PMID 22199232
